Drug: Pemivibart (USAN/INN)
KEGG drug D12876
Also called: Pemgarda (TN)

Properties:
Type: Peptide Monoclonal antibody
Sequence: (Heavy chain) EVQLVESGGG LVKPGGSLRL SCAASGFTFG SYEMNWVRQA PGKGLEWVSS ISEDGYSTYY PDSLKGRFTI SRDSAKNSLY LQMNSLRADD TAVYYCARDF GGDTAWAGTG FTYWGQGTLV TVSSASTKGP SVFPLAPSSK STSGGTAALG CLVKDYFPEP VTVSWNSGAL TSGVHTFPAV LQSSGLYSLS SVVTVPSSSL GTQTYICNVN HKPSNTKVDK RVEPKSCDKT HTCPPCPAPE LLGGPSVFLF PPKPKDTLMI SRTPEVTCVV VDVSHEDPEV KFNWYVDGVE VHNAKTKPRE EQYNSTYRVV SVLTVLHQDW LNGKEYKCKV SNKALPAPIE KTISKAKGQP REPQVYTLPP SREEMTKNQV SLTCLVKGFY PSDIAVEWES NGQPENNYKT TPPVLDSDGS FFLYSKLTVD KSRWQQGNVF SCSVLHEALH AHYTQKSLSL SPGK (Light chain) QSVLTQPPSV SGAPGQRITI SCTGSSSNIG AGYDVHWYQQ LPGTAPKLLI YGSSSRNSGV PDRFSGSKSG TSASLAITGL QAEDEADYYC QSYDSSLSVL YTFGTGTKVT VLGQPKAAPS VTLFPPSSEE LQANKATLVC LISDFYPGAV TVAWKADSSP VKAGVETTTP SKQSNNKYAA SSYLSLTPEQ WKSHRSYSCQ VTHEGSTVEK TVAPTECS (Disulfide bridge: H22-H96, H151-H207, H227-L217, H233-H'233, H236-H'236, H268-H328, H374-H432, H'22-H'96, H'151-H'207, H'227-L'217, H'268-H'328, H'374-H'432, L22-L90, L140-L199, L'22-L'90, L'140-L'199)

Efficacy:
Antiviral

Diseases:
Coronavirus disease 2019

Targets:
SARS-CoV-2 spike glycoprotein S1

Pathways of the targets:
Viral genome structure (ko03230)
Virion - Coronavirus (ko03262)

Class:
Antiviral
DG03174  Anti-SARS-CoV-2 agent

Products:
Other

Classification:
Drug groups > Antiviral > DG03174  Anti-SARS-CoV-2 agent
Antimicrobials > Antivirals > Entry, fusion or uncoating inhibitor > Coronavirus spike protein

Comment:
Prevention and treatment of COVID-19
Product: D12876<US>

Cross-references:
CAS: 2858673-18-2
PubChem: 497621289
